Category: Glycosyl hydrolase 2
Organism: Homo sapiens
Source: UniProt family, family

Members (4):
GUSB, GUSBP1, GUSBP11, MANBA